glyceollin biosynthesis

Organisms with evidence: not recorded in this copy
Source: MetaCyc

Reaction steps:
1. prenyl diphosphate + (-)-glycinol => diphosphate + (6αS,11αS)-4-dimethylallyl-3,6α,9-trihydroxypterocarpan (EC 2.5.1.36; RXN-4509)
   enzyme: trihydroxypterocarpan dimethylallyltransferase, gene not recorded; inhibited by isopentenyl diphosphate (competitive)
2. (6αS,11αS)-4-dimethylallyl-3,6α,9-trihydroxypterocarpan + a reduced [NADPH-hemoprotein reductase] + oxygen => glyceollin I + an oxidized [NADPH-hemoprotein reductase] + 2 H2O (EC 1.14.14.135; RXN-4511)
   enzyme: glyceollin synthase, gene not recorded; inhibited by NADP+ (competitive), thiocyanate, glyceollin I, ketoconazole
3. prenyl diphosphate + (-)-glycinol => diphosphate + (6αS,11αS)-2-dimethylallyl-3,6α,9-trihydroxypterocarpan (EC 2.5.1.36; RXN-4510)
   enzyme: trihydroxypterocarpan dimethylallyltransferase, gene not recorded; inhibited by isopentenyl diphosphate (competitive)
4. (6αS,11αS)-2-dimethylallyl-3,6α,9-trihydroxypterocarpan + a reduced [NADPH-hemoprotein reductase] + oxygen => glyceollin II + an oxidized [NADPH-hemoprotein reductase] + 2 H2O (EC 1.14.14.135; RXN-4512)
   enzyme: glyceollin synthase, gene not recorded; inhibited by thiocyanate, glyceollin I, NADP+ (competitive), ketoconazole
5. (6αS,11αS)-2-dimethylallyl-3,6α,9-trihydroxypterocarpan + a reduced [NADPH-hemoprotein reductase] + oxygen => glyceollin III + an oxidized [NADPH-hemoprotein reductase] + 2 H2O (EC 1.14.14.135; RXN-4513)
   enzyme: glyceollin synthase, gene not recorded; inhibited by NADP+ (competitive), thiocyanate, glyceollin I, ketoconazole
   follows step 3

Identifier: PWY-2762
Pathway class: Isoflavonoid Phytoalexin Biosynthesis; Isoflavonoid Biosynthesis
Part of: superpathway of pterocarpan biosynthesis (via daidzein)
Linked pathways: (-)-glycinol -> (-)-glycinol biosynthesis
Expected taxonomic range: Fabaceae
Expected taxonomic range: Fabaceae
